Fyttd1: innate immunity interactions
Curated in InnateDB. Organism: Mus musculus.

- Eed interacts with Fyttd1 (physical association). coimmunoprecipitation, stem cell, embryo, PMID 24457600; affinity chromatography technology, PMID 24457600